Transport systems of one family in the Transporter Classification Database ().

Putative phage spanin Rz of Campylobacter jejuni subsp. jejuni (Uni Prot acc# D2MYC2).
Example: Putative phage spanin Rz of Campylobacter jejuni
Protein: D2MYC2 - Phage spanin Rz - Campylobacter jejuni subsp. jejuni 414 - 1 TMS

Uncharacterized spanin of 152 aas and 1 TMS.
Example: Putative spanin of Campylobacter mucosalis
Protein: WP_169763794.1 - fatty-acid--CoA ligase - Campylobacter mucosalis - 1 TMS

Uncharacterized protein of 146 aas and 1 TMS.
Example: UP of Campylobacter avium
Protein: WP_094324854.1 - hypothetical protein - Campylobacter avium - 1 TMS

Uncharacterized protein of 150 aas and 1 N-terminal TMS with a moderately hydrophobic peak near the C-terminus.
Example: UP of Sulfurospirillum sp.
Protein: MBE0492409.1 - MAG: hypothetical protein IBX44_09155 - Sulfurospirillum sp. - 2 TMS

Protein: wp_464198834.1

Together, these records describe The Putative Phage Spanin 9 (Spanin9) Family (TC 1.M.9).